# Acetylpseudotropine
KEGG compound C12453

[Properties]
  Formula: C10H17NO2
  Exact mass: 183.1259
  Mol weight: 183.2475

[Reactions]
  Acetyl-CoA + Pseudotropine <=> CoA + Acetylpseudotropine (R06736, EC 2.3.1.186)

[Pathways]
  Tropane, piperidine and pyridine alkaloid biosynthesis (map00960)

[Classification]
  Phytochemical compounds > Alkaloids > Alkaloids derived from ornithine > Tropane alkaloids

[Cross-references]
  CAS: 3423-26-5
  PubChem: 582843
  ChEBI: 31167
  KNApSAcK: C00025556
  3DMET: B05644
  NIKKAJI: J132.951K
